Organism: Mus musculus
Source: TRRUST v2
Content: regulatory links found by sentence-based text mining and checked by hand

Activated targets (2):
- E2f1 (E2F transcription factor 1): PMID 18940248
- Tfdp1 (transcription factor Dp 1): PMID 18940248

Transcription factor: Sertad1 (SERTA domain containing 1)
